MNXR193487: reaction in the MetaNetX namespace

Reaction: UDP + alpha-D-Gal-(1->3)-beta-D-ManNAc-(1->6)-beta-D-Galf-(1->3)-alpha-D-GlcNAc-PP-Und + H(+) = UDP-alpha-D-galactose + beta-D-ManNAc-(1->6)-beta-D-Galf-(1->3)-alpha-D-GlcNAc-PP-Und
Mass and charge balanced.
Compounds:
- UDP (MNXM1102128; chebi:58223), C9H11N2O12P2, charge -3, SMILES O=C1C=CN([C@@H]2O[C@H](COP(=O)([O-])OP(=O)([O-])[O-])[C@@H](O)[C@H]2O)C(=O)N1
- alpha-D-Gal-(1->3)-beta-D-ManNAc-(1->6)-beta-D-Galf-(1->3)-alpha-D-GlcNAc-PP-Und (MNXM1132517; metacycM:CPD-23776), C83H136N2O27P2, charge -2, SMILES CC(=O)N[C@@H]1[C@H](OC[C@@H](O)[C@@H]2O[C@@H](O[C@H]3[C@H](O)[C@@H](CO)O[C@H](OP(=O)([O-])OP(=O)([O-])OC/C=C(/C)CC/C=C(/C)CC/C=C(/C)CC/C=C(/C)CC/C=C(/C)CC/C=C(/C)CC/C=C(/C)CC/C=C(/C)CC/C=C(\C)CC/C=C(\C)CCC=C(C)C)[C@@H]3NC(C)=O)[C@H](O)[C@H]2O)O[C@H](CO)[C@@H](O)[C@@H]1O[C@H]1O[C@H](CO)[C@H](O)[C@H](O)[C@H]1O
- H(+) (MNXM1; mnx:PROTON), H, charge 1, SMILES [H+]
- UDP-alpha-D-galactose (MNXM1104754; chebi:66914), C15H22N2O17P2, charge -2, SMILES O=C1C=CN([C@@H]2O[C@H](COP(=O)([O-])OP(=O)([O-])O[C@H]3O[C@H](CO)[C@H](O)[C@H](O)[C@H]3O)[C@@H](O)[C@H]2O)C(=O)N1
- beta-D-ManNAc-(1->6)-beta-D-Galf-(1->3)-alpha-D-GlcNAc-PP-Und (MNXM1132516; metacycM:CPD-23775), C77H126N2O22P2, charge -2, SMILES CC(=O)N[C@@H]1[C@H](OC[C@@H](O)[C@@H]2O[C@@H](O[C@H]3[C@H](O)[C@@H](CO)O[C@H](OP(=O)([O-])OP(=O)([O-])OC/C=C(/C)CC/C=C(/C)CC/C=C(/C)CC/C=C(/C)CC/C=C(/C)CC/C=C(/C)CC/C=C(/C)CC/C=C(/C)CC/C=C(\C)CC/C=C(\C)CCC=C(C)C)[C@@H]3NC(C)=O)[C@H](O)[C@H]2O)O[C@H](CO)[C@@H](O)[C@@H]1O
EC numbers: 2.4.1

The same reaction in each source database:
- MetaCyc RXN-21877: UDP-alpha-D-galactose + beta-D-ManNAc-(1->6)-beta-D-Galf-(1->3)-alpha-D-GlcNAc-PP-Und => UDP + alpha-D-Gal-(1->3)-beta-D-ManNAc-(1->6)-beta-D-Galf-(1->3)-alpha-D-GlcNAc-PP-Und + H+
